Pathway figure: Catalpol on AMPK pathway in alleviating DN
Paper: Molecular and Biochemical Pathways of Catalpol in Alleviating Diabetes Mellitus and Its Complications. Subrat Kumar Bhattamisra, et al. Biomolecules. 2021 Feb;11(2):323. PMC7924042, F7
Automatic matches of the figure's words to Homo sapiens gene names (unchecked): CASP1, GSDMD, NLRP3
Automatic matches of the figure's words to Mus musculus gene names (unchecked): Casp1, Gsdmd, Nlrp3

Caption: Catalpol on AMPK pathway in alleviating DN. Under normal circumstances, activation of AMPK could deactivate NF-κB. In DN, AMPK is being deactivated, which leads to activation of NF-κB. This could induce nuclear translocation and hence upregulate the pro-inflammatory cytokines such as NLRP3, ASC, and pro-CASP1. Later, caspase 1 is being cleaved and turns pro-IL-1β into IL-1β. IL-1β is secreted out of the membrane and causes inflammatory response. Catalpol acts to reverse the AMPK deactivation and hence downregulate NF-κB, leading to decreased inflammatory response.
